MNXR121327: CDP-ribitol ribitolphosphotransferase

Reaction: CDP-L-ribitol + 4-O-[di(2R)-glycerylphospho]-N-acetyl-beta-D-mannosaminyl-(1->4)-N-acetyl-alpha-D-glucosaminyl di-trans,octa-cis-undecaprenyl diphosphate = CMP + Rib-ol-P-Gro-P-Gro-P-ManNAc-GlcNAc-PP-undecaprenol + H(+)
Mass and charge balanced.
Compounds:
- CDP-L-ribitol (MNXM1092685; chebi:57608), C14H23N3O15P2, charge -2, SMILES NC1=NC(=O)N([C@@H]2O[C@H](COP(=O)([O-])OP(=O)([O-])OC[C@@H](O)[C@@H](O)[C@@H](O)CO)[C@@H](O)[C@H]2O)C=C1
- 4-O-[di(2R)-glycerylphospho]-N-acetyl-beta-D-mannosaminyl-(1->4)-N-acetyl-alpha-D-glucosaminyl di-trans,octa-cis-undecaprenyl diphosphate (MNXM1368594; chebi:133867), C77H128N2O27P4, charge -4, SMILES CC(=O)N[C@@H]1[C@H](O[C@H]2[C@H](O)[C@@H](NC(C)=O)[C@@H](OP(=O)([O-])OP(=O)([O-])OC/C=C(/C)CC/C=C(/C)CC/C=C(/C)CC/C=C(/C)CC/C=C(/C)CC/C=C(/C)CC/C=C(/C)CC/C=C(/C)CC/C=C(\C)CC/C=C(\C)CCC=C(C)C)O[C@@H]2CO)O[C@H](CO)[C@@H](OP(=O)([O-])OC[C@H](O)COP(=O)([O-])OC[C@H](O)CO)[C@@H]1O
- CMP (MNXM1103302; chebi:60377), C9H12N3O8P, charge -2, SMILES NC1=NC(=O)N([C@@H]2O[C@H](COP(=O)([O-])[O-])[C@@H](O)[C@H]2O)C=C1
- Rib-ol-P-Gro-P-Gro-P-ManNAc-GlcNAc-PP-undecaprenol (MNXM165106; metacycM:CPD-19302), C82H138N2O34P5, charge -5, SMILES CC(=O)N[C@@H]1[C@H](OC2[C@@H](CO)O[C@H](OP(=O)([O-])OP(=O)([O-])OC/C=C(/C)CC/C=C(/C)CC/C=C(/C)CC/C=C(/C)CC/C=C(/C)CC/C=C(/C)CC/C=C(/C)CC/C=C(/C)CC/C=C(\C)CC/C=C(\C)CCC=C(C)C)[C@H](NC(C)=O)[C@H]2O)O[C@H](CO)[C@@H](OP(=O)([O-])OC[C@H](O)COP(=O)([O-])OC[C@H](O)COP(=O)([O-])OC[C@@H](O)[C@@H](O)[C@@H](O)CO)[C@@H]1O
- H(+) (MNXM1; mnx:PROTON), H, charge 1, SMILES [H+]
EC numbers: 2.7.8.14 (CDP-ribitol ribitolphosphotransferase)

The same reaction in each source database:
- MetaCyc RXN-18007: CDP-ribitol + Gro-P-Gro-P-ManNAc-GlcNAc-PP-undecaprenol => CMP + Rib-ol-P-Gro-P-Gro-P-ManNAc-GlcNAc-PP-undecaprenol + H+
- ModelSEED rxn45057: CDP-ribitol + 4-O-[(2R)-glycerophospho]2-N-acetyl-beta-D-mannosaminyl-(1->4)-N-acetyl-alpha-D-glucosaminyl-diphospho-ditrans,octacis-undecaprenol = CMP + H+ + 4-O-(D-ribitylphospho)-di[(2R)-1-glycerophospho]-N-acetyl-beta-D-mannosaminyl-(1->4)-N-acetyl-alpha-D-glucosaminyl-diphospho-ditrans,octacis-undecaprenol
